A lipid-related gene of Macaca mulatta (LIPID MAPS Proteome Database).

Similarity: Belongs to the 2-oxoacid dehydrogenase family.
Similarity: Contains 1 lipoyl-binding domain.
KEGG pathways: Carbon metabolism; Citrate cycle, second carbon oxidation, 2-oxoglutarate => oxaloacetate; Citrate cycle (TCA cycle); Citrate cycle (TCA cycle, Krebs cycle); Lysine degradation; Lysine degradation, lysine => saccharopine => acetoacetyl-CoA; Metabolic pathways
GO function: dihydrolipoyllysine-residue succinyltransferase activity (IEA)
GO process: tricarboxylic acid cycle (IEA)
GO component: extracellular vesicular exosome (IEA); membrane (IEA); mitochondrion (IEA); nucleus (IEA); oxoglutarate dehydrogenase complex (IEA)
Domains: 2-oxo acid dehydrogenase, lipoyl-binding site; 2-oxoacid dehydrogenase acyltransferase, catalytic domain; Biotin/lipoyl attachment; Chloramphenicol acetyltransferase-like domain; Dihydrolipoamide succinyltransferase; Single hybrid motif

This is DLST, dihydrolipoamide S-succinyltransferase (E2 component of 2-oxo-glutarate complex) (Macaca mulatta).